MNXR155018: reaction in the MetaNetX namespace

Reaction: urea (MNXM117) + sarcosine (MNXM300) = creatinine (MNXM728946) + H2O (WATER)
Not balanced or not checked.

The same reaction in each source database:
- BiGG CADH: Sarcosine C3H7NO2 + Urea CH4N2O = H2O H2O + Creatinine
